F13B: pathway-derived functional interactions
Reactome functional interaction network. Organism: Homo sapiens.

F13B is acted on by [activation] FGA, FGB, FGG.
F13B is functionally linked, without direction, to [catalysis, inhibition] F2.
F13B is functionally linked, without direction, to [same complex] F13A1.
F13B is inhibited by (-) [inhibition] PROC, SERPINA5, SERPINC1, SERPIND1, SERPINE2.